fatty acid β-oxidation III (unsaturated, odd number)

Organisms with evidence: Homo sapiens, Escherichia coli str. K-12 substr. MG1655, Pseudomonas putida KT2440, Saccharomyces cerevisiae, Cucumis sativus
Source: MetaCyc

Identifier: PWY-5137
Synonyms: fatty acid β-oxidation III (unsaturated, odd number)
Pathway class: Fatty Acid Degradation
Expected taxonomic range: Bacteria; Archaea; Eukaryota

Steps:
1. a (3Z)-alk-3-enoyl-CoA <=> a (2E)-2-enoyl-CoA (EC 5.3.3.8; ENOYL-COA-DELTA-ISOM-RXN)
   enzyme: enoyl-CoA isomerase, gene not recorded (protein multifunctional protein MFP III)
   enzyme: 3,2-trans-enoyl-CoA isomerase [Homo sapiens], encoded by ECI2 (O75521); located in peroxisome
   enzyme: dodecenoyl-CoA D-isomerase [Escherichia coli], encoded by fadJ (b2341); located in cytosol
   enzyme: Δ3-cis-Δ2-trans-enoyl-CoA isomerase [Escherichia coli], encoded by fadB (b3846); inhibited by N-ethylmaleimide, iodoacetamide, tris-hydrochloride
   enzyme: Δ3,Δ2-enoyl-CoA isomerase [Pseudomonas putida], encoded by fadB (PP_2136)
   enzyme: d3,d2-Enoyl-CoA Isomerase [Saccharomyces cerevisiae], encoded by ECI1 (YLR284C)
   enzyme: enoyl-CoA (cis)-(trans) isomerase, gene not recorded (protein delta-3, delta2-enoyl-CoA isomerase)
   enzyme: dodecenoyl-CoA D-isomerase [Cucumis sativus], encoded by MFP-a; located in peroxisome

Genes (5): ECI2, fadJ, fadB, ECI1, MFP-a
